replicative DNA helicase
KEGG ortholog K02314
Symbol: dnaB
EC: 5.6.2.3

## Pathways
  DNA replication (map03030)
  Homologous recombination (map03440)
  Cell cycle - Caulobacter (map04112)

## Functional classification
  KEGG Orthology (KO) > Brite Hierarchies > Protein families: genetic information processing > DNA replication proteins
  Enzymes > 5. Isomerases > 5.6  Isomerases altering macromolecular conformation > 5.6.2  Enzymes altering nucleic acid conformation > 5.6.2.3  DNA 5'-3' helicase
  DNA replication proteins > Prokaryotic type > DNA Replication Initiation Factors > Initiation factors (bacterial)

## Genes in model organisms
  Escherichia coli K-12 MG1655: dnaB
  Bacillus subtilis subsp. subtilis 168: dnaC
  Mycobacterium tuberculosis H37Rv: dnaB
  Pseudomonas aeruginosa PAO1: dnaB
  Synechocystis sp. PCC 6803: dnaB

## Cross-references
  COG: COG0305
  GO: 0003678

## References
  Arias-Palomo E et al. The bacterial DnaC helicase loader is a DnaB ring breaker. Cell 153:438-48 (2013) doi:10.1016/j.cell.2013.03.006
